Curated chemical-gene interactions, Comparative Toxicogenomics Database
Organism: Sus scrofa

The compound results in increased phosphorylation of protein:
- PDK1 (PMID 38772495)

Interactions in context:
- the compound results in increased expression of and results in increased phosphorylation of AKT1 protein (PMID 38772495)

Effects on cell and tissue processes:
- the compound results in decreased activation of protein kinase A activity, in Spermatozoa (PMID 38772495)
- [the compound results in decreased phosphorylation of PDK1 protein] which results in decreased activation of protein kinase A activity, in Spermatozoa (PMID 38772495)
- the compound results in increased negative regulation of ATP biosynthetic process, in Spermatozoa (PMID 38772495)
- the compound results in increased negative regulation of sperm capacitation, in Spermatozoa (PMID 38772495)
- the compound results in decreased sperm motility, in Spermatozoa (PMID 38772495)

Compound: nirmatrelvir (MeSH C000718217)
